HIPK2 (homeodomain interacting protein kinase 2)
Homo sapiens, CollecTRI2

Regulator class: transcription cofactor
Content: signed links from curated resources and from text mining of abstracts (ExTRI2); counts in brackets are statements of an increase or a decrease

Activated targets (52):
- ACTA1 (actin alpha 1, skeletal muscle): ExTRI2; PMID 27890429
- AKT1 (AKT serine/threonine kinase 1): ExTRI2; PMID 35460511
- ANXA3 (annexin A3): ExTRI2; PMID 29649627
- ATF1 (activating transcription factor 1): ExTRI2; PMID 20980392
- AURKB (aurora kinase B): ExTRI2; PMID 30609136
- BCL2L11 (BCL2 like 11): ExTRI2; PMID 33613771
- BDNF (brain derived neurotrophic factor): ExTRI2 (3 up, 0 down); PMID 20573984, 29649627
- BECN1 (beclin 1): ExTRI2; PMID 29649627
- BIK (BCL2 interacting killer): ExTRI2; PMID 33613771
- CAPN1 (calpain 1): ExTRI2; PMID 38186203
- CCN2 (cellular communication network factor 2): ExTRI2; PMID 35522151
- CCNA1 (cyclin A1): ExTRI2; PMID 27884605
- CCNB1 (cyclin B1): ExTRI2; PMID 30609136
- CDKN1A (cyclin dependent kinase inhibitor 1A): ExTRI2, TRRUST (3 up, 1 down); PMID 15897882, 14647468, 19448668, 19438900, 12851404, 18981727
- CDKN1B (cyclin dependent kinase inhibitor 1B): ExTRI2 (2 up, 0 down); PMID 21715331, 24951648
- CLEC4D (C-type lectin domain family 4 member D): ExTRI2; PMID 36182775
- CREB1 (cAMP responsive element binding protein 1): ExTRI2 (2 up, 0 down); PMID 27884605, 23814058
- CREBBP (CREB binding lysine acetyltransferase): ExTRI2 (2 up, 0 down); PMID 26247811
- DAB2IP (DAB2 interacting protein): ExTRI2; PMID 18395248
- DVL1 (dishevelled segment polarity protein 1): ExTRI2; PMID 25159144
- EGR3 (early growth response 3): ExTRI2; PMID 36182775
- FHL2 (four and a half LIM domains 2): ExTRI2; PMID 16343438
- FOXE1 (forkhead box E1): ExTRI2; PMID 31582725
- FOXM1 (forkhead box M1): ExTRI2; PMID 30609136
- GDNF (glial cell derived neurotrophic factor): ExTRI2; PMID 29649627
- GLUL (glutamate-ammonia ligase): ExTRI2; PMID 38186203
- GSTK1 (glutathione S-transferase kappa 1): ExTRI2; PMID 20980392
- HMOX1 (heme oxygenase 1): ExTRI2; PMID 20980392
- IFNB1 (interferon beta 1): ExTRI2; PMID 30890658
- IL6 (interleukin 6): ExTRI2; PMID 33101464
- LGALS4 (galectin 4): ExTRI2; PMID 20980392
- MAPK8 (mitogen-activated protein kinase 8): ExTRI2 (2 up, 0 down); PMID 14678985, 15958389
- MIR25 (microRNA 25): ExTRI2; PMID 27941951
- MTOR (mechanistic target of rapamycin kinase): ExTRI2; PMID 35460511
- MYCN (MYCN proto-oncogene, bHLH transcription factor): ExTRI2; PMID 21173028
- NBR1 (NBR1 autophagy cargo receptor): ExTRI2; PMID 33043004
- NFE2L2 (NFE2 like bZIP transcription factor 2): ExTRI2 (3 up, 0 down); PMID 28692050, 31837296
- NQO1 (NAD(P)H quinone dehydrogenase 1): ExTRI2; PMID 20980392
- PAX6 (paired box 6): ExTRI2 (2 up, 0 down); PMID 16407227
- PAX8 (paired box 8): ExTRI2; PMID 31582725
- PDX1 (pancreatic and duodenal homeobox 1): ExTRI2 (2 up, 0 down); PMID 18772243, 20637728
- PMAIP1 (phorbol-12-myristate-13-acetate-induced protein 1): ExTRI2; PMID 33613771
- PPARGC1A (PPARG coactivator 1 alpha): ExTRI2 (2 up, 0 down); PMID 31776210
- SIAH1 (siah E3 ubiquitin protein ligase 1): ExTRI2; PMID 19250734
- SIGMAR1 (sigma receptor chaperone 1): ExTRI2 (2 up, 0 down); PMID 28786753, 36827915
- SLC25A37 (solute carrier family 25 member 37): ExTRI2; PMID 20231426
- SMAD3 (SMAD family member 3): ExTRI2; PMID 35636124, 28220029
- SPAST (spastin): ExTRI2 (2 up, 0 down); PMID 31284535, 33106322, 33043004
- SQSTM1 (sequestosome 1): ExTRI2; PMID 33043004
- TP53 (tumor protein p53): ExTRI2, TRRUST (34 up, 4 down); PMID 12851404, 18974774, 19828042, 16343438, 28607924, 15122315, 20514025, 21192925 and 35 more
- TP53AIP1 (tumor protein p53 regulated apoptosis inducing protein 1): ExTRI2; PMID 19724778
- YAP1 (Yes1 associated transcriptional regulator): ExTRI2 (4 up, 1 down); PMID 33613845, 22840515

Repressed targets (51):
- AATF (apoptosis antagonizing transcription factor): ExTRI2; PMID 25210797, 33420414
- ABCB1 (ATP binding cassette subfamily B member 1): ExTRI2, TRRUST (0 up, 2 down); PMID 20646448, 19128456, 20624637, 19714248
- BAX (BCL2 associated X, apoptosis regulator): ExTRI2 (1 up, 1 down); PMID 29649627, 33613771, 12851404, 25282590
- BCL2 (BCL2 apoptosis regulator): ExTRI2 (1 up, 2 down); PMID 19128456, 29649627, 19714248, 25282590
- BCL2L1 (BCL2 like 1): ExTRI2 (0 up, 2 down); PMID 15492043
- C1GALT1 (core 1 synthase, glycoprotein-N-acetylgalactosamine 3-beta-galactosyltransferase 1): ExTRI2; PMID 24107646
- C1GALT1C1 (C1GALT1 specific chaperone 1): ExTRI2; PMID 24107646
- CASP1 (caspase 1): ExTRI2; PMID 37190764
- CASP3 (caspase 3): ExTRI2 (1 up, 1 down); PMID 31387937, 29649627
- CCND1 (cyclin D1): ExTRI2 (0 up, 2 down); PMID 17666529
- CD19 (CD19 molecule): ExTRI2 (0 up, 4 down); PMID 19567674
- CDH1 (cadherin 1): ExTRI2 (3 up, 3 down); PMID 33063904, 24824041, 25421593
- CDH2 (cadherin 2): ExTRI2; PMID 24824041
- CEP55 (centrosomal protein 55): ExTRI2; PMID 33043004
- CTBP2 (C-terminal binding protein 2): ExTRI2, TRRUST; PMID 23393140, 21199918
- CTNNB1 (catenin beta 1): ExTRI2 (2 up, 5 down); PMID 18644116, 36004621, 20307497
- FN1 (fibronectin 1): ExTRI2; PMID 24824041
- GRIN2A (glutamate ionotropic receptor NMDA type subunit 2A): ExTRI2 (0 up, 2 down); PMID 29581378
- GRIN2C (glutamate ionotropic receptor NMDA type subunit 2C): ExTRI2 (0 up, 2 down); PMID 29581378
- HIF1A (hypoxia inducible factor 1 subunit alpha): ExTRI2, TRRUST (0 up, 13 down); PMID 19046997, 20418953, 19714248, 28653891, 19128456, 23144866, 20234185
- HNF4A (hepatocyte nuclear factor 4 alpha): ExTRI2; PMID 23562475, 33503403
- KLF3 (KLF transcription factor 3): ExTRI2; PMID 25659434
- LGALS3 (galectin 3): ExTRI2 (0 up, 7 down); PMID 16738336, 21698151
- MAPK1 (mitogen-activated protein kinase 1): ExTRI2; PMID 30932257
- MDM2 (MDM2 proto-oncogene): ExTRI2 (1 up, 6 down); PMID 16212962, 12851404, 11532197, 24829283
- MEF2C (myocyte enhancer factor 2C): TRRUST; PMID 23620283
- MIR141 (microRNA 141): ExTRI2; PMID 25421593
- MMP10 (matrix metallopeptidase 10): ExTRI2; PMID 23565059
- MT2A (metallothionein 2A): ExTRI2 (0 up, 2 down); PMID 20418953, 18996371, 23330981
- MYC (MYC proto-oncogene, bHLH transcription factor): ExTRI2; PMID 30932257
- NLRP3 (NLR family pyrin domain containing 3): ExTRI2; PMID 37190764
- NOX1 (NADPH oxidase 1): ExTRI2, TRRUST (0 up, 3 down); PMID 20171273
- NOX4 (NADPH oxidase 4): ExTRI2 (2 up, 2 down); PMID 27941951, 28112154
- NTRK1 (neurotrophic receptor tyrosine kinase 1): ExTRI2 (0 up, 3 down); PMID 15492043, 18378044
- PCBP2 (poly(rC) binding protein 2): ExTRI2 (0 up, 2 down); PMID 14567915
- PLA2G4A (phospholipase A2 group IVA): ExTRI2; PMID 16467083
- POU4F1 (POU class 4 homeobox 1): ExTRI2 (0 up, 3 down); PMID 15492043, 21928122
- PPM1D (protein phosphatase, Mg2+/Mn2+ dependent 1D): ExTRI2 (1 up, 2 down); PMID 24846322, 23871434, 10553950, 31676238
- PTGS2 (prostaglandin-endoperoxide synthase 2): ExTRI2 (0 up, 3 down); PMID 23144866
- RHOA (ras homolog family member A): ExTRI2; PMID 29649627
- RRM2B (ribonucleotide reductase regulatory TP53 inducible subunit M2B): ExTRI2 (1 up, 1 down); PMID 17658469
- RTN4 (reticulon 4): ExTRI2; PMID 29649627
- SIRT1 (sirtuin 1): ExTRI2 (0 up, 2 down); PMID 26113041
- SLC17A5 (solute carrier family 17 member 5): ExTRI2; PMID 30154452
- SMAD2 (SMAD family member 2): ExTRI2; PMID 38222662
- TMEM26 (transmembrane protein 26): ExTRI2; PMID 24785298
- TNF (tumor necrosis factor): ExTRI2 (2 up, 1 down); PMID 33101464
- TP63 (tumor protein p63): ExTRI2; PMID 21602882
- VEGFA (vascular endothelial growth factor A): ExTRI2, TRRUST (3 up, 9 down); PMID 18644116, 19046997, 35863454, 23565059, 19714248, 23144866
- VIM (vimentin): ExTRI2, TRRUST (0 up, 5 down); PMID 22236966
- ZBTB4 (zinc finger and BTB domain containing 4): ExTRI2 (0 up, 5 down); PMID 19448668

Targets with no sign in the literature, given a positive sign by the database's default rules (15):
- AIRE (autoimmune regulator): ExTRI2; PMID 26697330
- BBC3 (BCL2 binding component 3): ExTRI2; PMID 18981727
- CBX3 (chromobox 3): ExTRI2; PMID 25151962
- CDK6 (cyclin dependent kinase 6): ExTRI2; PMID 19364276
- CEBPB (CCAAT enhancer binding protein beta): ExTRI2; PMID 23782693
- FAS (Fas cell surface death receptor): ExTRI2; PMID 30796178
- HMGA1 (high mobility group AT-hook 1): ExTRI2; PMID 11593421, 17960875
- IGHA1 (immunoglobulin heavy constant alpha 1): ExTRI2; PMID 24107646
- NKX2-1 (NK2 homeobox 1): ExTRI2; PMID 11438542
- NOTCH1 (notch receptor 1): ExTRI2; PMID 27335110
- NTSR1 (neurotensin receptor 1): ExTRI2; PMID 18378044
- RUNX1 (RUNX family transcription factor 1): ExTRI2; PMID 18695000
- STAT3 (signal transducer and activator of transcription 3): ExTRI2; PMID 35344430
- TGFB1 (transforming growth factor beta 1): ExTRI2; PMID 36831402
- TP53I3 (tumor protein p53 inducible protein 3): ExTRI2; PMID 12851404
